Tetrahydrofolate interconversion in Corynebacterium efficiens (strain DSM 44549 / YS-314 / AJ 12310 / JCM 11189 / NBRC 100395)

Class: One-carbon metabolism

Member: Bifunctional protein FolD, gene folD (CE0659), UniProt Q8FRU9, EC 1.5.1.5, 3.5.4.9
  (6R)-5,10-methylene-5,6,7,8-tetrahydrofolate + NADP(+) = (6R)-5,10-methenyltetrahydrofolate + NADPH [RHEA:22812]
  (6R)-5,10-methenyltetrahydrofolate + H2O = (6R)-10-formyltetrahydrofolate + H(+) [RHEA:23700]
  Evidence for the pathway: by sequence model
Member: Serine hydroxymethyltransferase, gene glyA (CE1058), UniProt Q8FQR1, EC 2.1.2.1
  (6R)-5,10-methylene-5,6,7,8-tetrahydrofolate + glycine + H2O = (6S)-5,6,7,8-tetrahydrofolate + L-serine [RHEA:15481]
  Cofactors: pyridoxal 5'-phosphate
  Location: Cytoplasm
  Evidence for the pathway: by sequence model
